MAG1 (SGD:S000000944)
GO-CAM causal activity model. Organism: Saccharomyces cerevisiae S288C.

Annotated activities:
- MAG1 has DNA-3-methyladenine glycosylase activity [PMID 18472311]
- MAG1 has alkylbase DNA N-glycosylase activity [PMID 2682633]
- MAG1 has alkylbase DNA N-glycosylase activity; input 3-methylguanine [PMID 2265619]
- MAG1 has alkylbase DNA N-glycosylase activity; input 7-methylguanine [PMID 2265619]
- MAG1 has damaged DNA binding [PMID 18472311]
- MAG1 acts in base-excision repair, AP site formation [PMID 18043759]
- MAG1 acts in DNA alkylation repair [PMID 2265620]
Other statements:
- MAG1 (located in nucleus) [PMID 2265619]